EC 3.1.13.2: exoribonuclease H

Reaction catalysed:
- 3'-end directed exonucleolytic cleavage of viral RNA-DNA hybrid
Comments:
- This is a secondary reaction to the RNA 5'-end directed cleavage 13-19 nucleotides from the RNA end performed by EC 3.1.26.13.
Class: Hydrolases (EC 3.-.-.-) > Acting on ester bonds (EC 3.1.-.-) > Exoribonucleases producing 5'-phosphomonoesters (EC 3.1.13.-)
Cofactors recorded on its proteins: Mg(2+) (65)

Swiss-Prot proteins (75 in 75 organisms):
- Bovine immunodeficiency virus (strain R29) (BIV) (Bovine immunodeficiency-like virus): gag-pol (P19560)
- Caprine arthritis encephalitis virus (strain Cork) (CAEV-Co): pol (P33459)
- Equine infectious anemia virus (isolate 1369) (EIAV): pol (P11204)
- Equine infectious anemia virus (isolate CL22) (EIAV): pol (P32542)
- Equine infectious anemia virus (strain Wyoming) (EIAV): pol (P03371)
- Feline immunodeficiency virus (isolate Petaluma) (FIV): pol (P16088)
- Feline immunodeficiency virus (isolate TM2) (FIV): pol (P31822)
- Feline immunodeficiency virus (strain San Diego) (FIV): pol (P19028)
- Human immunodeficiency virus type 1 group M subtype A (isolate MAL) (HIV-1): gag-pol (P04588)
- Human immunodeficiency virus type 1 group M subtype A (isolate U455) (HIV-1): gag-pol (P24740)
- Human immunodeficiency virus type 1 group M subtype B (isolate ARV2/SF2) (HIV-1): gag-pol (P03369)
- Human immunodeficiency virus type 1 group M subtype B (isolate BH10) (HIV-1): gag-pol (P03366)
- Human immunodeficiency virus type 1 group M subtype B (isolate BH5) (HIV-1): gag-pol (P04587)
- Human immunodeficiency virus type 1 group M subtype B (isolate BRU/LAI) (HIV-1): gag-pol (P03367)
- Human immunodeficiency virus type 1 group M subtype B (isolate HXB2) (HIV-1): gag-pol (P04585)
- Human immunodeficiency virus type 1 group M subtype B (isolate JRCSF) (HIV-1): gag-pol (P20875)
- Human immunodeficiency virus type 1 group M subtype B (isolate LW123) (HIV-1): gag-pol (P0C6F2)
- Human immunodeficiency virus type 1 group M subtype B (isolate MN) (HIV-1): gag-pol (P05961)
- Human immunodeficiency virus type 1 group M subtype B (isolate NY5) (HIV-1): gag-pol (P12497)
- Human immunodeficiency virus type 1 group M subtype B (isolate OYI) (HIV-1): gag-pol (P20892)
- Human immunodeficiency virus type 1 group M subtype B (isolate RF/HAT3) (HIV-1): gag-pol (P05959)
- Human immunodeficiency virus type 1 group M subtype B (isolate YU-2) (HIV-1): gag-pol (P35963)
- Human immunodeficiency virus type 1 group M subtype B (strain 89.6) (HIV-1): gag-pol (Q73368)
- Human immunodeficiency virus type 1 group M subtype C (isolate 92BR025) (HIV-1): gag-pol (O12158)
- Human immunodeficiency virus type 1 group M subtype C (isolate ETH2220) (HIV-1): gag-pol (Q75002)
- Human immunodeficiency virus type 1 group M subtype D (isolate ELI) (HIV-1): gag-pol (P04589)
- Human immunodeficiency virus type 1 group M subtype D (isolate NDK) (HIV-1): gag-pol (P18802)
- Human immunodeficiency virus type 1 group M subtype D (isolate Z2/CDC-Z34) (HIV-1): gag-pol (P12499)
- Human immunodeficiency virus type 1 group M subtype F1 (isolate 93BR020) (HIV-1): gag-pol (O89290)
- Human immunodeficiency virus type 1 group M subtype F1 (isolate VI850) (HIV-1): gag-pol (Q9QSR3)
- Human immunodeficiency virus type 1 group M subtype F2 (isolate MP255) (HIV-1): gag-pol (Q9QBZ5)
- Human immunodeficiency virus type 1 group M subtype F2 (isolate MP257) (HIV-1): gag-pol (Q9QBZ1)
- Human immunodeficiency virus type 1 group M subtype G (isolate 92NG083) (HIV-1): gag-pol (O41798)
- Human immunodeficiency virus type 1 group M subtype G (isolate SE6165) (HIV-1): gag-pol (O89940)
- Human immunodeficiency virus type 1 group M subtype H (isolate 90CF056) (HIV-1): gag-pol (O93215)
- Human immunodeficiency virus type 1 group M subtype H (isolate VI991) (HIV-1): gag-pol (Q9Q720)
- Human immunodeficiency virus type 1 group M subtype J (isolate SE9173) (HIV-1): gag-pol (Q9WC63)
- Human immunodeficiency virus type 1 group M subtype J (isolate SE9280) (HIV-1): gag-pol (Q9WC54)
- Human immunodeficiency virus type 1 group M subtype K (isolate 96CM-MP535) (HIV-1): gag-pol (Q9QBY3)
- Human immunodeficiency virus type 1 group M subtype K (isolate 97ZR-EQTB11) (HIV-1): gag-pol (Q9QBZ9)
- Human immunodeficiency virus type 1 group N (isolate YBF106) (HIV-1): gag-pol (Q9IDV9)
- Human immunodeficiency virus type 1 group N (isolate YBF30) (HIV-1): gag-pol (O91080)
- Human immunodeficiency virus type 1 group O (isolate ANT70) (HIV-1): gag-pol (Q77373)
- Human immunodeficiency virus type 1 group O (isolate MVP5180) (HIV-1): gag-pol (Q79666)
- Human immunodeficiency virus type 2 subtype A (isolate BEN) (HIV-2): gag-pol (P18096)
- Human immunodeficiency virus type 2 subtype A (isolate CAM2) (HIV-2): gag-pol (P24107)
- Human immunodeficiency virus type 2 subtype A (isolate D194) (HIV-2): gag-pol (P17757)
- Human immunodeficiency virus type 2 subtype A (isolate Ghana-1) (HIV-2): gag-pol (P18042)
- Human immunodeficiency virus type 2 subtype A (isolate KR) (HIV-2): gag-pol (Q74120)
- Human immunodeficiency virus type 2 subtype A (isolate NIH-Z) (HIV-2): gag-pol (P05962)
- Human immunodeficiency virus type 2 subtype A (isolate ROD) (HIV-2): gag-pol (P04584)
- Human immunodeficiency virus type 2 subtype A (isolate SBLISY) (HIV-2): gag-pol (P12451)
- Human immunodeficiency virus type 2 subtype A (isolate ST) (HIV-2): gag-pol (P20876)
- Human immunodeficiency virus type 2 subtype B (isolate D205) (HIV-2): gag-pol (P15833)
- Human immunodeficiency virus type 2 subtype B (isolate EHO) (HIV-2): gag-pol (Q89928)
- Human immunodeficiency virus type 2 subtype B (isolate UC1) (HIV-2): gag-pol (Q76634)
- Jembrana disease virus (JDV): gag-pol (Q82851)
- Maedi visna virus (strain 1514 / clone LV1-1KS1) (MVV) (Visna lentivirus): pol (P23426)
- Maedi visna virus (strain 1514 / clone LV1-1KS2) (MVV) (Visna lentivirus): pol (P23427)
- Maedi visna virus (strain 1514) (MVV) (Visna lentivirus): pol (P03370)
- Maedi visna virus (strain KV1772) (MVV) (Visna lentivirus): pol (P35956)
- Ovine maedi visna related virus (strain South Africa) (SA-OMVV) (Ovine lentivirus): pol (P16901)
- Simian immunodeficiency virus (isolate CPZ GAB1) (SIV-cpz) (Chimpanzee immunodeficiency virus): gag-pol (P17283)
- Simian immunodeficiency virus (isolate EK505) (SIV-cpz) (Chimpanzee immunodeficiency virus): gag-pol (Q1A249)
- Simian immunodeficiency virus (isolate F236/smH4) (SIV-sm) (Simian immunodeficiency virus sooty mangabey monkey): gag-pol (P12502)
- Simian immunodeficiency virus (isolate GB1) (SIV-mnd) (Simian immunodeficiency virus mandrill): gag-pol (P22382)
- Simian immunodeficiency virus (isolate MB66) (SIV-cpz) (Chimpanzee immunodeficiency virus): gag-pol (Q1A267)
- Simian immunodeficiency virus (isolate Mm142-83) (SIV-mac) (Simian immunodeficiency virus rhesus monkey): gag-pol (P05896)
- Simian immunodeficiency virus (isolate Mm251) (SIV-mac) (Simian immunodeficiency virus rhesus monkey): gag-pol (P05897)
- Simian immunodeficiency virus (isolate PBj14/BCL-3) (SIV-sm) (Simian immunodeficiency virus sooty mangabey monkey): gag-pol (P19505)
- Simian immunodeficiency virus (isolate TAN1) (SIV-cpz) (Chimpanzee immunodeficiency virus): gag-pol (Q8AII1)
- Simian immunodeficiency virus agm.grivet (isolate AGM gr-1) (SIV-agm.gri) (Simian immunodeficiency virus African green monkey grivet): gag-pol (Q02836)
- Simian immunodeficiency virus agm.vervet (isolate AGM TYO-1) (SIV-agm.ver) (Simian immunodeficiency virus African green monkey vervet): gag-pol (P05895)
- Simian immunodeficiency virus agm.vervet (isolate AGM155) (SIV-agm.ver) (Simian immunodeficiency virus African green monkey vervet): gag-pol (P27973)
- Simian immunodeficiency virus agm.vervet (isolate AGM3) (SIV-agm.ver) (Simian immunodeficiency virus African green monkey vervet): gag-pol (P27980)
